Ortholog: quinone-modifying oxidoreductase, subunit QmoC
KEGG ortholog K16887
Symbol: qmoC

## Functional classification
- KEGG Orthology (KO) > Not Included in Pathway or Brite > Unclassified: metabolism > Energy metabolism

## Cross-references
- COG: COG0247

## References
- Falkenby LG et al. Quantitative proteomics of Chlorobaculum tepidum: insights into the sulfur metabolism of a phototrophic green sulfur bacterium. FEMS Microbiol Lett 323:142-50 (2011) PMID:22092713
- Gregersen LH et al. Mechanisms and evolution of oxidative sulfur metabolism in green sulfur bacteria. Front Microbiol 2:116 (2011) PMID:21833341
